Gβγ

Organism: Homo sapiens

Reactions it takes part in
[Histamine H1 receptor:Gαq:Guanosine diphosphate:Gβγ] => [Histamine:Histamine H1 receptor:Gβγ] + [Guanosine triphosphate:Gαq]
[Histamine H1 receptor:Gαq:Guanosine diphosphate:Gβγ] => [Guanosine triphosphate:Gαq] + [Histamine:Histamine H1 receptor] + Gβγ
[Lysophosphatidic acid receptor 1:Gα:Guanosine diphosphate:Gβγ] => [Guanosine triphosphate:Gα] + [Lysophosphatidic acid:Lysophosphatidic acid receptor 1] + Gβγ
[Gα:Guanosine diphosphate:Gβγ:Lysophosphatidic acid receptor 2] => [Lysophosphatidic acid:Lysophosphatidic acid receptor 2] + Gβγ + [Guanosine triphosphate:Gα]
[Gα:Guanosine diphosphate:Gβγ:Lysophosphatidic acid receptor 3] => Gβγ + [Guanosine triphosphate:Gα] + [Lysophosphatidic acid:Lysophosphatidic acid receptor 3]
[Gα:Guanosine diphosphate:Gβγ:Lysophosphatidic acid receptor 4] => Gβγ + [Guanosine triphosphate:Gα] + [Lysophosphatidic acid:Lysophosphatidic acid receptor 4]
[Gα:Guanosine diphosphate:Gβγ:Lysophosphatidic acid receptor 5] => Gβγ + [Guanosine triphosphate:Gα] + [Lysophosphatidic acid:Lysophosphatidic acid receptor 5]
[Gα:Guanosine diphosphate:Gβγ:Lysophosphatidic acid receptor 6] => Gβγ + [Guanosine triphosphate:Gα] + [Lysophosphatidic acid:Lysophosphatidic acid receptor 6]
[Gαq:Guanosine diphosphate:Gβγ:Type-1 angiotensin II receptor] => [Guanosine triphosphate:Gαq] + [Angiotensin II:Type-1 angiotensin II receptor] + Gβγ
[Gαq:Guanosine diphosphate:Gβγ:Muscarinic acetylcholine receptor M3] => Gβγ + [Guanosine triphosphate:Gαq] + Muscarinic acetylcholine receptor M3
[Glucagon-like peptide 1 receptor:Guanosine triphosphate:Gαq:Gβγ] => [Guanosine triphosphate:Gαq] + Gβγ + Glucagon-like peptide 1 receptor

Regulation
Histamine activates (+) [Histamine H1 receptor:Gαq:Guanosine diphosphate:Gβγ]
Lysophosphatidic acid activates (+) [Lysophosphatidic acid receptor 1:Gα:Guanosine diphosphate:Gβγ]
Lysophosphatidic acid activates (+) [Gα:Guanosine diphosphate:Gβγ:Lysophosphatidic acid receptor 2]
Lysophosphatidic acid activates (+) [Gα:Guanosine diphosphate:Gβγ:Lysophosphatidic acid receptor 3]
Lysophosphatidic acid activates (+) [Gα:Guanosine diphosphate:Gβγ:Lysophosphatidic acid receptor 4]
Lysophosphatidic acid activates (+) [Gα:Guanosine diphosphate:Gβγ:Lysophosphatidic acid receptor 5]
Lysophosphatidic acid activates (+) [Gα:Guanosine diphosphate:Gβγ:Lysophosphatidic acid receptor 6]
Angiotensin II activates (+) [Gαq:Guanosine diphosphate:Gβγ:Type-1 angiotensin II receptor]
Acetylcholine  activates (+) [Gαq:Guanosine diphosphate:Gβγ:Muscarinic acetylcholine receptor M3]
Glucagon-like peptide 1 activates (+) [Glucagon-like peptide 1 receptor:Guanosine triphosphate:Gαq:Gβγ]

Subunits
Guanine nucleotide-binding protein G(I)/G(S)/G(T) subunit beta-1 (GNB1, UniProt P62873). Guanine nucleotide-binding proteins (G proteins) are involved as a modulator or transducer in various transmembrane signaling systems. The beta and gamma chains are required for the GTPase activity, for replacement of GDP by GTP, and for G protein-effector interaction.
Gγ (GNG2, UniProt P59768). Guanine nucleotide-binding protein G(I)/G(S)/G(O) subunit gamma-2 is a guanine nucleotide-binding proteins (G protein) involved as a modulator or transducer in various transmembrane signaling systems. The beta and gamma chains are required for the GTPase activity, for replacement of GDP by GTP, and for G protein- effector interaction